Pathway figure: Increased expression of NOP14 is associated with improved prognosis due to immune regulation in colorectal cancer
Paper: Increased expression of NOP14 is associated with improved prognosis due to immune regulation in colorectal cancer. Caijie Lu, et al. BMC Gastroenterol. 2022;22:207. PMC9044756, F10
Candidate Homo sapiens genes, from OCR of the figure and alias matching: APC, CTNNB1, NRIP1, NOP14

Caption: Schematic diagram of a possible mechanism of action of NOP14 in colorectal cancer (CRC) formation and metastasis, that is inhibiting the Wnt/β-catenin pathway and promoting anti-tumor response
